SER2 (SGD:S000003440)
GO-CAM causal activity model. Organism: Saccharomyces cerevisiae S288C.

Other statements:
- SER2 (located in cytoplasm) [PMID 14562095]
- SER2 (located in nucleus) [PMID 14562095]